MNXR139868: butan-1-ol:ferricytochrome c oxidoreductase

Reaction: butanal (MNXM1017) + Ferrocytochrome c (MNXM731957) = butan-1-ol (MNXM3230) + Ferricytochrome c (MNXM731952)
Not balanced or not checked.
Compounds:
- butanal (MNXM1017; chebi:15743), C4H8O, charge 0, SMILES CCCC=O
- Ferrocytochrome c (MNXM731957; keggC:C00126), C42H44FeN8O8S2*4, charge 0, SMILES [*]NC(=O)[C@H](CSC(C)C1=C(C)/C2=C/C3=C(C(C)SC[C@H](NC([*])=O)C(=O)N[*])C(C)=C4/C=C5\N=C(/C=C6C(/CCC(=O)O)=C(C)/C(=C/C1=N2)N/6[Fe]N43)C(CCC(=O)O)=C5C)NC([*])=O
- butan-1-ol (MNXM3230; chebi:28885), C4H10O, charge 0, SMILES CCCCO
- Ferricytochrome c (MNXM731952; keggC:C00125), C42H44FeN8O8S2*4, charge 1, SMILES [*]NC(=O)[C@H](CSC(C)C1=C(C)/C2=C/C3=C(C(C)SC[C@H](NC([*])=O)C(=O)N[*])C(C)=C4/C=C5\N=C(/C=C6C(/CCC(=O)O)=C(C)/C(=C/C1=N2)N/6[Fe+]N43)C(CCC(=O)O)=C5C)NC([*])=O
EC numbers: 1.1.2.9 (1-butanol dehydrogenase (cytochrome c))

The same reaction in each source database:
- KEGG R11343 (butan-1-ol:ferricytochrome c oxidoreductase): 1-Butanol + Ferricytochrome c <=> Butanal + Ferrocytochrome c + H+
